Text mining of the figure suggests these Homo sapiens genes: SHE, GRB2, IRS1, PTEN, GSK3B
Text mining of the figure suggests these Mus musculus genes: She, Grb2, ras, Ve, Pten, Gsk3b

Caption: Schematic representation of IGF signaling involvement in EMT. The two main signaling pathways downstream the IGF-IR are both involved in the regulation of transcription factors of the Twist, Snail, and ZEB1 families, all involved in the EMT program. The IRS-1/PI3K/Akt pathway leads to the phosphorylation and inactivation of GSK3β, thus preventing the phosphorylation and proteasome targeting of Snail and Slug. The same pathway also induces the activation of NF-kB transcription factor, which then increases the transcription of Snail and ZEB1. On the other hand, the Ras/Raf/ERK pathway is involved in the transcription of Twist and ZEB1. In turn, Snail inhibits PTEN gene transcription, thus potentiating the IRS-1/PI3K/Akt pathway. In addition, Slug increases the transcription of IGF-I, the main IGF-IR ligand.
Paper: The Emerging Role of Insulin and Insulin-Like Growth Factor Signaling in Cancer Stem Cells. Roberta Malaguarnera, et al. Front Endocrinol (Lausanne). 2014;5:10. PMC3912738, F1
Pathway figure: IGF signaling involvement in EMT
